Changes in the hepatic expression levels of genes for gluconeogenesis pathway following castration of bulls
Hepatic transcriptional changes in critical genes for gluconeogenesis following castration of bulls. Dilla Mareistia Fassah, et al. Asian-Australas J Anim Sci. 2018 Apr;31(4):537-547. PMC5838326, F4

Changes in the hepatic expression levels of genes for gluconeogenesis pathway following castration of bulls. Castration upregulated the mRNA levels of several gluconeogenesis genes, including PCCB, ACSS3* (p = 0.06), PC, PCK2, LDHA, and LDHB, GK, and GPD1, demonstrating that castration increases the transcriptional activities of hepatic gluconeogenesis from several glucogenic substrates (propionate, lactate, and glycerol). ACSS3, acyl-CoA synthetase short-chain family member 3; DLAT, dihyrolipoamide S-acetyltransferase; DLD, dihydrolipoamide dehydrogenase; FBP1, fructose 1,6-bisphosphate; G6PC, glucose 6-phosphatase; GK, glycerol kinase; GPD1, glycerol-3-phosphate dehydrogenase-1; GPD2, glycerol-3-phosphate dehydrogenase-2; HK2, hexokinase 2; LDHA, lactate dehydrogenase A; LDHB, lactate dehydrogenase B; MCEE, methymalonyl CoA epimerase; MUT, methylmalonyl CoA mutase; PC, pyruvate carboxylase; PCCB, propionyl CoA carboxylase beta; PCCA, propionyl CoA carboxylase alpha; PCK1, cytosolic phosphoenolpyruvate carboxykinase; PCK2, mitochondrial phosphoenolpyruvate carboxykinase; PDHA1, pyruvate dehydrogenase (lipoamide) alpha 1, cytosolic; PFKL, phosphofructokinase-1; PKLR, pyruvate kinase; SLC2A2, solute carrier family 2 member 2; G6P, glucose 6-phosphate; F6P, fructose 6-phosphate; F1,6P, fructose 1,6-bisphosphate; GA3P, glyceraldehyde-3-phosphate; DHAP, dihydroxyacetone phosphate; G3P, glycerol-3-phosphate; PEP, phosphoenolpyruvate; OAA, oxaloacetate; TCA, tricarboxylic acid cycle.

Possible Homo sapiens genes, matched automatically to the figure's text: HK2, FBP1, PFKL, GPD1, GPD2, PCK1, PKLR, LDHA, LDHB, PDHA1, PCK2, DLAT, PC, DLD, ACSS3, PCCA, PCCB, MCEE
